GLP2–GLP2R–G(s) complex
Organism: Mammalia
Source: CORUM 5.0

Subunits:
- GCG
- GLP2R
- GNAS
- GNG2
- Gnb1